Drug: Ixmyelocel-T (USAN)
KEGG drug D10132

Properties
* Type: Cellular therapy product

Efficacy
* Cell-besed therapy

Comment
* Treatment of severe, chronic diseases including, but not limited to, critical limb ischemia and dilated cardiomyopathy

Cross-references
* PubChem: 135626850
